Organism: Mus musculus
Source: CORUM 5.0

Subunits:
- Esr2
- Ncoa6

Complex: Esr2-Ncoa6 complex